ETS1: innate immunity interactions
Curated in InnateDB. Organism: Homo sapiens.

Complex of 3 interactors (physical association; ETS1 dna). chromatin immunoprecipitation assay, mononuclear cell, peripheral blood, PMID 18945643; chromatin immunoprecipitation assay, natural killer cell, lymphoma cell line, PMID 22467658
Complex of 3 interactors (physical association; KIR2DL4 dna). chromatin immunoprecipitation assay, mononuclear cell, peripheral blood, PMID 18945643; chromatin immunoprecipitation assay, natural killer cell, lymphoma cell line, PMID 22467658
ETS1 interacts with CREB1 (physical association; ETS1 dna). chromatin immunoprecipitation array, lymphocyte, chronic myeloid leukemia cell line, PMID 18160048
ETS1 interacts with IL5 (physical association; IL5 dna). electrophoretic mobility shift assay, PMID 10212281
ETS1 interacts with TNF (physical association; TNF dna). unspecified method, PMID 10913190; DNase I footprinting, PMID 11909956; chromatin immunoprecipitation assay, monocyte, peripheral blood, PMID 16199883
ETS1 physically interacts with CHUK (physical interaction). chromatin immunoprecipitation assays, B cell, acute lymphoblastic leukemia cell line, PMID 15469934; electrophoretic mobility supershift assay, B cell, acute lymphoblastic leukemia cell line, PMID 15469934
ETS1 physically interacts with Jun (physical interaction). anti tag coimmunoprecipitation, PMID 7648395
ETS1 physically interacts with Junb (physical interaction). anti tag coimmunoprecipitation, PMID 7648395
ETS1 physically interacts with Jund (physical interaction). anti tag coimmunoprecipitation, PMID 7648395
GATA3 interacts with ETS1 (physical association; ETS1 dna). chromatin immunoprecipitation assay, T-helper 1 cell, peripheral blood, PMID 23232398
MMP3 interacts with ETS1 (physical association; MMP3 dna). chromatin immunoprecipitation assay, chondrocyte, articular cartilage, PMID 24111521
NFATC1 physically interacts with ETS1 (physical interaction). pull down, PMID 9094628
TBX21 interacts with ETS1 (physical association; ETS1 dna). chromatin immunoprecipitation assay, T-helper 1 cell, peripheral blood, PMID 23232398
TP53 physically interacts with ETS1 (physical interaction). coimmunoprecipitation, B cell, acute lymphoblastic leukemia cell line, PMID 15469934